Class C Vps complex (hVPS11, hVPS18, rVPS33a )
Mammalia, CORUM

Mammalian Class C Vps proteins are predominantly associated with late endosomes/lysosomes, mediate vesicle trafficking steps in the endosome/lysosome pathway and are suggested to play a role in SNARE complex assembly.

Functions: vesicle-mediated transport; endosome; vacuole; lysosome
Purification: coimmunoprecipitation;  molecular sieving
Reference: PMID 11382755

Subunits (3):
- VPS11: Vacuolar protein sorting-associated protein 11 homolog
- VPS18: Vacuolar protein sorting-associated protein 18 homolog
- Vps33a: Vacuolar protein sorting-associated protein 33A
